globoside Gb3Cer (cpd41600) in ModelSEED biochemistry

formula C22H37NO18R2, charge 0; SMILES *C(=O)N[C@@H](CO[C@@H]1O[C@H](CO)[C@@H](O[C@@H]2O[C@H](CO)[C@H](O[C@H]3O[C@H](CO)[C@H](O)[C@H](O)[C@H]3O)[C@H](O)[C@H]2O)[C@H](O)[C@H]1O)[C@@H](*)O

Synonyms: alpha-D-Gal-(1->4)-beta-D-Gal-(1->4)-beta-D-Glc-(1<->1')-ceramide; alpha-D-Galp-(1->4)-beta-D-Galp-(1->4)-beta-D-Glcp-(1<->1')-ceramide

ChEBI 88154

Formed in:
- H2O + globoside Gb4Cer <=> N-Acetyl-beta-D-galactosamine + globoside Gb3Cer (rxn52542)
- UDP-D-galactopyranose + beta-D-galactosyl-(1->4)-beta-D-glucosyl-(1<->1)-ceramide <=> UDP + H+ + globoside Gb3Cer (rxn54123)
Consumed in:
- H2O + globoside Gb3Cer <=> Galactose + beta-D-galactosyl-(1->4)-beta-D-glucosyl-(1<->1)-ceramide (rxn52539)
- UDP-GalNAc + globoside Gb3Cer <=> UDP + H+ + globoside Gb4Cer (rxn54124)
- UDP-D-galactopyranose + globoside Gb3Cer <=> UDP + H+ + GalGb3Cer (rxn54148)